MNXR180827: phospholipid: diacylglycerol acyltransferase (18:1(11Z))

Reaction: 1-octadec-9-enoyl-sn-glycerol 3-phosphate (MNXM145555) + Triacylglycerol (18:1(9Z)/18:1(11Z)/18:1(11Z)) (MNXM728166) = 1,2-Diacyl-sn-glycerol (1-(9Z)-octadecenoyl,2-(11Z)-octadecenoyl, 18:1(9Z)/18:1(11Z)) (MNXM145573) + 1-(9Z)-octadecenoyl,2-(11Z)-octadecenoyl-sn-glycerol 3-phosphate (MNXM145697)
Not balanced or not checked.
Compounds:
- 1-octadec-9-enoyl-sn-glycerol 3-phosphate (MNXM145555; biggM:1odec9eg3p)
- Triacylglycerol (18:1(9Z)/18:1(11Z)/18:1(11Z)) (MNXM728166; seedM:cpd30595)
- 1,2-Diacyl-sn-glycerol (1-(9Z)-octadecenoyl,2-(11Z)-octadecenoyl, 18:1(9Z)/18:1(11Z)) (MNXM145573; biggM:12dgr1819Z18111Z)
- 1-(9Z)-octadecenoyl,2-(11Z)-octadecenoyl-sn-glycerol 3-phosphate (MNXM145697; biggM:pa1819Z18111Z)

The same reaction in each source database:
- ModelSEED rxn35070 (phospholipid: diacylglycerol acyltransferase (18:1(11Z)); R_PLDAGAT1819Z18111Z18111Z3): 1,2-Diacyl-sn-glycerol (1-(9Z)-octadecenoyl,2-(11Z)-octadecenoyl, 18:1(9Z)/18:1(11Z)) + 1-(9Z)-octadecenoyl,2-(11Z)-octadecenoyl-sn-glycerol 3-phosphate = 1-octadec-9-enoyl-sn-glycerol 3-phosphate + Triacylglycerol (18:1(9Z)/18:1(11Z)/18:1(11Z))
